Pathway figure: Possible mechanisms of protection against IRI by GLP-1
Paper: Optimising cardioprotection during myocardial ischaemia: targeting potential intracellular pathways with glucagon-like peptide-1. Sophie J Clarke, et al. Cardiovasc Diabetol. 2014;13:12-12. PMC3893610, F1

Caption: Possible mechanisms of protection against IRI by GLP-1. (a) Cellular mechanism of lethal ischaemic injury. (b) The links between the known intracellular pathways involved in IRI and the two distinct cardioprotective pathways capable of interrupting this: The pro-survival kinase pathway, and the metabolic pathway. MPTP is the intersection between the two pathways. The possible second GLP-1 receptor remains a hypothesis. Also shown are known modulators of the pathways and clinical measures of cardioprotection [,,,].
